Organism: Homo sapiens

Steps (the source gives no order):

Step 1. FGFRL1 dimer binds FGFs
Equation: FGFRL1 dimer [plasma membrane] + HS [extracellular region] + 2 FGFRL1-binding FGFs [extracellular region] => FGFRL1-binding FGFs:FGFRL1 dimer [plasma membrane]
FGFRL1 is a fifth member of the FGFR family of receptors that shares 40% sequence similarity with the extracellular region of FGFR1-4, but FGFRL1 lacks the internal kinase domain required for typical downstream FGFR signaling. Instead, FGFRL1 has a short intracellular domain with a C-terminal histidine rich region that has been shown to interact with the MAP kinase regulator SPRED proteins (Sleeman et al, 2001; Zhuang et al, 2011; reviewed in Trueb et al, 2013). FGFRL1 forms constitutive dimers and has been shown to bind to a wide range of FGF ligands, including FGF3,4,8,10, 22 and with lower affinity to FGF2,5,17,18 and 23 (Reickman et al, 2008; Steinberg et al, 2010). FGFRL1 knockout mice die shortly after birth from lung and renal defects (Gerber et al, 2009; Gerber et al, 2012; Trueb et al, 2013). FGFRL1 has been postulated to act as a decoy receptor that sequesters ligand away from canonical FGF receptors; more recently, however, alternate roles for FGFRL1 in enhancing ERK1/2 activation or promoting FGFR1-mediated signaling have been suggested (Sleeman et al, 2001; Steinberg et al, 2010; Silva et al, 2013; Amann and Trueb, 2013). Further work will be required to elucidate the role(s) of FGFRL1.
Where:
  FGFRL1 dimer = complex of 2 FGFRL1
  HS = heparan sulfate
  FGFRL1-binding FGFs = any of FGF3, FGF4, FGF8-1, FGF10, FGF22, FGF2(143-288), FGF5-1, FGF17-1, FGF18, GalNAc-T178-FGF23(25-251)
  GalNAc-T178-FGF23(25-251): with O-(N-acetylamino)galactosyl-L-threonine at 178
  FGFRL1-binding FGFs:FGFRL1 dimer = complex of FGFRL1 dimer, 2 FGFRL1-binding FGFs, HS
PMID: 23112089, 24026051, 11418238, 21616146, 19715689, 22432025, 23640895, 18061161, 19920134

Step 2. FGFRL1 binds SPRED1/2
Equation: SPRED1/2 dimer [cytosol] + FGFRL1 dimer [plasma membrane] => FGFRL1 dimer:SPRED1/2 dimer [plasma membrane]
FGFRL1 binds to SPRED1 and 2 and Sprouty1 as assessed by co-immunoprecipitation, although the exact stoichiometry of the complex remains to be determined. The interaction requires the C-terminal residues of the short intracellular domain of FGFRL1 (Zhuang et al, 2011). The SPRED proteins are members of the Sprouty family, with established roles as negative regulators of the Ras/Raf/Erk signaling pathway (reviewed in McClatchey and Cichowski, 2012).
Where:
  SPRED1/2 dimer = any of SPRED1 dimer, SPRED2 dimer
  SPRED1 dimer = complex of 2 SPRED1
  SPRED2 dimer = complex of 2 SPRED2
  FGFRL1 dimer:SPRED1/2 dimer = complex of SPRED1/2 dimer, FGFRL1 dimer
PMID: 22802525, 21616146

Genes (13): FGF10, FGF17, FGF18, FGF2, FGF22, FGF23, FGF3, FGF4, FGF5, FGF8, FGFRL1, SPRED1, SPRED2

Pathway: FGFRL1 modulation of FGFR1 signaling
Reactome R-HSA-5658623

Parent pathway: Signaling by FGFR1

FGFRL1 is a fifth member of the FGFR family of receptors. The extracellular region has 40% sequence similarity with FGFR1-4, but FGFRL1 lacks the internal kinase domain of the other FGF receptors and how it acts in FGFR signaling is unclear. Some models suggest FGFRL1 restricts canonical FGFR signaling by sequestering ligand away from kinase-active receptors, while other models suggest that FGFRL1 may promote canonical signaling by nucleating signaling complexes or enhancing ERK1/2 activation (reviewed in Trueb, 2011; Trueb et al, 2013).
PMID: 23112089, 21080029